Pathway: protein lipoylation via exogenous pathway
Organism: Escherichia coli (strain UTI89 / UPEC)

Class: Protein modification

Sub-pathway: protein N(6)-(lipoyl)lysine from lipoate
Step 1 of 2: Lipoate-protein ligase A, gene lplA (UTI89_C5157), UniProt Q1R257, EC 6.3.1.20
  L-lysyl-[lipoyl-carrier protein] + (R)-lipoate + ATP = N(6)-[(R)-lipoyl]-L-lysyl-[lipoyl-carrier protein] + AMP + diphosphate + H(+) [RHEA:49288]
  Location: Cytoplasm
  Function: Catalyzes both the ATP-dependent activation of exogenously supplied lipoate to lipoyl-AMP and the transfer of the activated lipoyl onto the lipoyl domains of lipoate-dependent enzymes.
  Evidence for the pathway: by sequence model
Step 2 of 2: Lipoate-protein ligase A, gene lplA (UTI89_C5157), UniProt Q1R257, EC 6.3.1.20
  L-lysyl-[lipoyl-carrier protein] + (R)-lipoate + ATP = N(6)-[(R)-lipoyl]-L-lysyl-[lipoyl-carrier protein] + AMP + diphosphate + H(+) [RHEA:49288]
  Location: Cytoplasm
  Function: Catalyzes both the ATP-dependent activation of exogenously supplied lipoate to lipoyl-AMP and the transfer of the activated lipoyl onto the lipoyl domains of lipoate-dependent enzymes.
  Evidence for the pathway: by sequence model
